Category: Src
Organism: Homo sapiens
Source: kinase.com, family

Members (11):
BLK, FGR, FRK, FYN, HCK, LCK, LYN, PTK6, SRC, SRMS, YES1